Organisms with evidence: Methanosarcina barkeri, Methanosarcina mazei
Source: MetaCyc
The source copy stores no step order; order and directions below are inferred from shared metabolites.

Reaction steps:
1. an oxidized factor 420 + H2 => a reduced factor 420 (EC 1.12.98.1)
   enzyme: factor F420-reducing hydrogenase [Methanosarcina barkeri], encoded by frhA (Mbar_A0452) + frhB (Mbar_A0449) + frhG (Mbar_A0450); cofactors: FAD, an iron-sulfur cluster, Ni2+
   follows step 2
2. a reduced factor 420 + methanophenazine => an oxidized factor 420 + dihydromethanophenazine (EC 1.5.98.3)
   enzyme: F420H2:methanophenazine dehydrogenase [Methanosarcina mazei], encoded by fpoD (MM_2488) + fpoB (MM_2490) + fpoC (MM_2489) + fpoI (MM_2486) + fpoF (MM_0627); cofactors: an iron-sulfur cluster, FAD
   follows step 4
3. methanophenazine + H2 => dihydromethanophenazine (EC 1.12.98.3)
   enzyme: F420 non-reducing hydrogenase [Methanosarcina mazei], encoded by vhoA (MM_2313) + vhoC (MM_2312) + vhoG (MM_2314)
   follows step 4
4. CoB-CoM heterodisulfide + dihydromethanophenazine => coenzyme B + coenzyme M + methanophenazine (EC 1.8.98.1)
   enzyme: CoB-CoM heterodisulfide reductase [Methanosarcina barkeri], encoded by hdrD (Mbar_A1599) + hdrE (Mbar_A1598); cofactors: a [4Fe-4S] iron-sulfur cluster
   follows step 2

Genes (13): frhA, frhB, frhG, fpoD, fpoB, fpoC, fpoI, fpoF, vhoA, vhoC, vhoG, hdrD, hdrE

This is the pathway coenzyme B/coenzyme M regeneration I (methanophenazine-dependent)

Identifier: PWY-5207
Synonyms: CoB/CoM regeneration I; CoB-CoM heterodisulfide reduction I; coenzyme B-coenzyme M heterodisulfide reduction I
Pathway class: Coenzyme B/Coenzyme M Regeneration
Expected taxonomic range: Methanosarcinales
